Organism: Bacillus cereus ATCC 14579
Source: RegPrecise 3
Regulator type: RNA regulatory element
Size: 10 genes in 6 operons
Method: comparative genomics reconstruction; positions are relative to the first gene's start codon

Regulated operons:
- aroA. Element: TAGTCATGCATTGAA... at -430 (score 139.9). Genes: aroA (BC2942): Chorismate mutase I (EC 5.4.99.5) / 2-keto-3-deoxy-D-arabino-heptulosonate-7-phosphate synthase I beta (EC 2.5.1.54) # AroH/AroAI beta.
- aroF-hisC-tyrA-aroE. Element: CATATATGCGTTGAA... at -274 (score 158.6). Genes: aroF (BC2941): Chorismate synthase (EC 4.2.3.5) # AroG; hisC (BC2940): Biosynthetic Aromatic amino acid aminotransferase beta (EC 2.6.1.57) @ Histidinol-phosphate aminotransferase (EC 2.6.1.9); tyrA (BC2939): Prephenate dehydrogenase (EC 1.3.1.12) # TyrAp/ACT domain, NAD-specific; aroE (BC2938): 5-Enolpyruvylshikimate-3-phosphate synthase (EC 2.5.1.19) # AroF.
- phhA-phs. Element: TATACGCGTTGAAAG... at -390 (score 140.3). Genes: phhA (BC4352): Phenylalanine-4-hydroxylase (EC 1.14.16.1) - Long; phs (BC4353): Pterin-4-alpha-carbinolamine dehydratase (EC 4.2.1.96).
- tyrS. Element: TAATTGAGCGTGGAA... at -301 (score 136.6). Genes: tyrS (BC4657): Tyrosyl-tRNA synthetase (EC 6.1.1.1).
- tyrS. Element: ATAACATACGTTGAA... at -268 (score 110.1). Genes: tyrS (BC5062): Tyrosyl-tRNA synthetase (EC 6.1.1.1).
- tyrT. Element: GTGATACATTCATTT... at -223 (score 25.8). Genes: tyrT (BC4121): Predicted tyrosine transporter, NhaC family.

Regulon: T-box(Tyr) regulon
Biological process: Amino acid metabolism
Effector: Tyr-tRNA
Regulator family: RF00230
Regulog: T-box(Tyr) - Bacillales
